Pathway figure: cGMP signaling pathways
Paper: The cGMP Signaling Pathway as a Therapeutic Target in Heart Failure With Preserved Ejection Fraction. Stephen J. Greene, et al. J Am Heart Assoc. 2013 Dec;2(6):e000536. PMC3886746, F1

Caption: cGMP signaling pathways. cGMP is the second messenger of 2 distinct signaling pathways: (1) NO is produced by endothelial cells and binds to sGC in the target cell; and (2) ANP and BNP, derived primarily from cardiomyocytes, stimulate GC‐A, whereas CNP, secreted by endothelial cells, stimulates GC‐B. cGMP signaling may be augmented by (1) the use of NO mimetics such as nitrovasodilators; (2) sGC activators or stimulators; (3) increasing levels of natriuretic peptides; (4) by inhibiting natriuretic peptide degrading enzymes; and (5) inhibiting the activity of cGMP‐hydrolyzing PDEs. ANP indicates atrial natriuretic peptide; BNP, B‐type natriuretic peptide; cGMP, cyclic guanosine monophosphate; CNP, C‐type natriuretic peptide; DPP4, dipeptidyl peptidase IV; GC, guanylate cyclase; GMP, guanosine monophosphate; NEP, neutral endopeptidase; NO, nitric oxide; PDE, phosphodiesterase; PKG, protein kinase G; RA, natriuretic peptide receptor A; sGC, soluble guanylate cyclase. Adapted with permission from Boerrigter et al.
